IDE: innate immunity interactions
Curated in InnateDB. Organism: Homo sapiens.

- Complex of 3 interactors (physical association). anti tag coimmunoprecipitation, epithelial cell, embryonic kidney cell line, PMID 21903422